Curated chemical-gene interactions, Comparative Toxicogenomics Database
Organism: Rattus norvegicus

The compound results in increased expression of protein:
- Glud1, Gpt, Sord (PMID 1489524)

Compound: 1,1,2-trichloroethane (MeSH C024567)
